Organism: Mus musculus

Receptors in cell-cell communication lists:
1. Adrb2 (Beta-2 adrenergic receptor): listed by OmniPath ligrecextra
2. E9QK53: listed by OmniPath ligrecextra
3. Erbb2 (Receptor tyrosine-protein kinase erbB-2): listed by OmniPath ligrecextra; PMID 12239347
4. Ldlr (Low-density lipoprotein receptor): listed by OmniPath ligrecextra
5. Smad3 (SMAD family member 3): listed by OmniPath ligrecextra
6. Tgfbr1 (TGF-beta receptor type-1): listed by OmniPath ligrecextra; PMID 15761153
7. Tgfbr2 (TGF-beta receptor type-2): listed by OmniPath ligrecextra
8. Tlr4 (Toll-like receptor 4): listed by OmniPath ligrecextra

Ligand: Ubb
Protein name: Polyubiquitin-B